Reaction: Glycolaldehyde + 2-Oxobutanoate + Alanine <=> Pyridoxine
KEGG reaction R05840

## Equation
Glycolaldehyde + 2-Oxobutanoate + Alanine <=> Pyridoxine

## Compounds
* 2-Oxobutanoate (C00109, C4H6O3)
* Glycolaldehyde (C00266, C2H4O2)
* Pyridoxine (C00314, C8H11NO3)
* Alanine (C01401, C3H7NO2)

## Substrate-product pairs
* Glycolaldehyde / Pyridoxine (RC02907)

## Pathways
* Vitamin B6 metabolism (map00750)
* Metabolic pathways (map01100)
